Relations of Homo sapiens IFT140 in Comparative Toxicogenomics Database, through Pathway Commons
This database curates links between chemicals and genes. Its gene-to-gene pairs are inferred by rule, often only because both genes are linked to the same chemical, so the cited papers may not show a direct effect.

IFT140 has its expression controlled by NOG [PMID 27188386].
IFT140 is affected by 17beta-estradiol [PMID 31614463]; Arsenic [PMID 25304211]; FR900359 [PMID 37730182]; acrylamide [PMID 32763439]; aristolochic acid A [PMID 33212167]; benzo[a]pyrene [PMID 27901495, 30157460]; benzo[e]pyrene [PMID 30157460]; bis(2-ethylhexyl) phthalate [PMID 31163220]; bisphenol A [PMID 31601247]; bisphenol F [PMID 31601247]; copper(II) sulfate [PMID 19549813]; dicrotophos [PMID 28302478]; dorsomorphin [PMID 27188386]; fulvestrant [PMID 31601247]; methapyrilene [PMID 30157460]; methylmercury chloride [PMID 28001369]; phenylmercury acetate [PMID 26272509, 27188386]; silicon dioxide [PMID 25895662, 34973136]; sodium arsenite [PMID 25879800]; urethane [PMID 28818685]; valproic acid [PMID 29154799, 37505509].